Reaction: dTDP-L-oleandrose + Avermectin A1b aglycone = Avermectin A1b monosaccharide + dTDP + 3 H(+)
Mass and charge balanced.
Compounds:
- dTDP-L-oleandrose (MNXM1082; chebi:29732), C17H28N2O14P2, charge 0, SMILES CO[C@H]1C[C@@H](OP(=O)(O)OP(=O)(O)OC[C@H]2O[C@@H](N3C=C(C)C(=O)NC3=O)C[C@@H]2O)O[C@@H](C)[C@@H]1O
- Avermectin A1b aglycone (MNXM7088; chebi:29526), C34H48O8, charge 0, SMILES CO[C@@H]1C(C)=C[C@H]2C(=O)O[C@H]3C[C@@H](C/C=C(\C)[C@@H](O)[C@@H](C)/C=C/C=C4\CO[C@H]1[C@@]42O)O[C@@]1(C=C[C@H](C)[C@@H](C(C)C)O1)C3
- Avermectin A1b monosaccharide (MNXM1370811; seedM:cpd08763), C41H60O11, charge 0, SMILES CO[C@H]1C[C@H](O[C@@H]2/C(C)=C/C[C@@H]3C[C@@H](C[C@]4(C=C[C@H](C)[C@@H](C(C)C)O4)O3)OC(=O)[C@@H]3C=C(C)[C@@H](OC)[C@H]4OC/C(=C/C=C/[C@@H]2C)[C@]43O)O[C@@H](C)[C@@H]1O
- dTDP (MNXM152; chebi:58369), C10H13N2O11P2, charge -3, SMILES CC1=CN([C@H]2C[C@H](O)[C@@H](COP(=O)([O-])OP(=O)([O-])[O-])O2)C(=O)NC1=O
- H(+) (MNXM1; mnx:PROTON), H, charge 1, SMILES [H+]

The same reaction in each source database:
- ModelSEED: dTDP-L-oleandrose + Avermectin A1b aglycone = dTDP + Avermectin A1b monosaccharide

Names: R06498
EC numbers: 2.4.1.-
Source identifiers: ModelSEED rxn04359
MetaNetX MNXR195928
